trans-L-3-Hydroxyproline (cpd03065) in ModelSEED biochemistry

formula C5H9NO3, charge 0, mass 130.0; SMILES O=C([O-])[C@H]1[NH2+]CC[C@@H]1O; InChIKey BJBUEDPLEOHJGE-IMJSIDKUSA-N

Synonyms: (2S,3S)-3-hydroxypyrrolidine-2-carboxylic acid; (2S,3S)-3-hydroxypyrrolidinium-2-carboxylate; (3S)-3-hydroxy-L-proline; 3-trans-hydroxy-L-proline; 3-hydroxy-L-proline; trans-3-hydroxy-L-proline; L-threo-3-hydroxyproline; trans-3-Hydroxy-L-proline

KEGG C05147; MetaCyc CPD-664; ChEBI 57938

Formed in:
- O2 + 2-Oxoglutarate + L-Proline => CO2 + Succinate + trans-L-3-Hydroxyproline (rxn17064, EC 1.14.11.28)
Consumed in:
- trans-L-3-Hydroxyproline => H2O + H+ + 1-Pyrroline-2-carboxylate (rxn03037, EC 4.2.1.77)
- trans-L-3-Hydroxyproline <=> cis-3-hydroxy-D-proline (rxn52497)